Organism: Mus musculus
Source: CORUM
Purification: ion exchange chromatography
Reference: PMID 8126085

Subunits (12):
- Top1 (topoisomerase (DNA) I): DNA topoisomerase 1
- Pcna (proliferating cell nuclear antigen): Proliferating cell nuclear antigen
- Pold4 (polymerase (DNA-directed), delta 4): DNA polymerase delta subunit 4
- Pola1 (polymerase (DNA directed), alpha 1): DNA polymerase alpha catalytic subunit
- Prim1 (DNA primase, p49 subunit): DNA primase small subunit
- Pold2 (polymerase (DNA directed), delta 2, regulatory subunit): DNA polymerase delta subunit 2
- Pold3 (polymerase (DNA-directed), delta 3, accessory subunit): DNA polymerase delta subunit 3
- Lig1 (ligase I, DNA, ATP-dependent): DNA ligase 1
- Top2a (topoisomerase (DNA) II alpha): DNA topoisomerase 2-alpha
- Prim2 (DNA primase, p58 subunit): DNA primase large subunit
- Pold1 (polymerase (DNA directed), delta 1, catalytic subunit): DNA polymerase delta catalytic subunit
- Pola2 (polymerase (DNA directed), alpha 2): DNA polymerase alpha subunit B

Complex: DNA synthesome complex
This complex associates also with a not further characterized DNA helicase. Since the authors did not specify Top2, we used Top2a.
Synonyms: MRC complex (Multiprotein DNA Replication Complex); 17S DNA polymerase multiprotein complex; multiprotein form of DNA polymerase
Functions: DNA replication; nucleus
